CGS 35066
Homo sapiens, Comparative Toxicogenomics Database, MeSH C404932

CGS 35066 results in decreased activity of protein:
- ECE1 (PMID 10669576)
